RNU6-638P (Homo sapiens): relations recorded in Comparative Toxicogenomics Database

RNU6-638P is affected by S-(1,2-dichlorovinyl)-L-cysteine [PMID 35811015]; lipopolysaccharide [PMID 35811015].